A compound

Properties:
Formula: Th
Exact mass: 232.0381
Mol weight: 232.0381

Name of this compound: Thorium-232
KEGG compound C19157

Cross-references:
CAS: 7440-29-1
PubChem: 124489829
ChEBI: 33385
